Oxidative phosphorylation in Mycosarcoma maydis (Corn smut fungus) (Ustilago maydis)

Class: Energy metabolism

Member: Cytochrome c oxidase subunit 1, gene COX1, UniProt Q0H8Y4, EC 7.1.1.9
  4 Fe(II)-[cytochrome c] + O2 + 8 H(+)(in) => 4 Fe(III)-[cytochrome c] + 2 H2O + 4 H(+)(out) [RHEA:11436]
  Cofactors: heme, Cu cation
  Location: Mitochondrion inner membrane; Multi-pass membrane protein
  Function: Component of the cytochrome c oxidase, the last enzyme in the mitochondrial electron transport chain which drives oxidative phosphorylation. The respiratory chain contains 3 multisubunit complexes succinate dehydrogenase (complex II, CII), ubiquinol-cytochrome c oxidoreductase (cytochrome b-c1 complex, complex III, CIII) and cytochrome c oxidase (complex IV, CIV), that cooperate to transfer electrons derived from NADH and succinate to molecular oxygen, creating an electrochemical gradient over the inner membrane that drives transmembrane transport and the ATP synthase. Cytochrome c oxidase is the component of the respiratory chain that catalyzes the reduction of oxygen to water. Electrons originating from reduced cytochrome c in the intermembrane space (IMS) are transferred via the dinuclear copper A center (CU(A)) of subunit 2 and heme A of subunit 1 to the active site in subunit 1, a binuclear center (BNC) formed by heme A3 and copper B (CU(B)). The BNC reduces molecular oxygen to 2 water molecules using 4 electrons from cytochrome c in the IMS and 4 protons from the mitochondrial matrix.
  Evidence for the pathway: by similarity
